COG8: pathway-derived functional interactions
Reactome functional interaction network. Organism: Homo sapiens.

COG8 is acted on by [activation] RAB33B, RAB43.
COG8 is functionally linked, without direction, to [same complex, shared input] ANK1, ANK2, ANK3, ARCN1, ARFRP1, ARL1, BET1, BET1L, CD55, CD59, COPA, COPB1, COPB2, COPE, COPG1, COPG2, COPZ1, COPZ2, CUX1, FOLR1, GCC1, GCC2, GOLGA1, GOLGA2, GOLGA4, GOLGA5, GOLGB1, GOLIM4, GORASP1, GOSR1, GOSR2, INS, KDELR1, RAB1B, RAB30, RAB36, RAB39A, RAB41, RAB6A, RGP1, RIC1, SNAP29, SPTA1, SPTAN1, SPTB, SPTBN1, SPTBN2, SPTBN4, SPTBN5, STX16, STX5, STX6, SYS1, TMED10, TMED2, TMED3, TMED7, TMED9, TMEM115, TMF1, USO1, VAMP4, VPS45, VPS51, VPS52, VPS53, VPS54, VTI1A, YKT6.
COG8 is functionally linked, without direction, to [same complex] COG1, COG2, COG3, COG4, COG5, COG6, COG7.
COG8 is functionally linked, without direction, to [shared input] ACTR10, ACTR1A, CAPZA1, CAPZA2, CAPZA3, CAPZB, DCTN1, DCTN2, DCTN3, DCTN4, DCTN5, DCTN6, DYNC1H1, DYNC1I1, DYNC1I2, DYNC1LI1, DYNC1LI2, DYNLL1, DYNLL2.